Ligand: compound 21b [PMID: 31430136]
Type: synthetic organic

Targets:
lysyl oxidase [LOX] (inhibitor, inhibition; pIC50 5.5; human; PMID 31430136)
lysyl oxidase like 2 [LOXL2] (inhibitor, inhibition, selective; pIC50 6.8; human; PMID 31430136)